The Channel-forming Leukocidin Cytotoxin (Ctx) Family (TC 1.C.13)
============================================================

Transporter Classification Database family. Class 1: Channels/Pores; subclass 1.C: Pore-Forming Toxins (Proteins and Peptides). Superfamily: Aerolysin Superfamily.

A single protein, Ctx of phage φCTX of Pseudomonas aeruginosa comprises the Ctx family. The cytotoxin is believed to form hydrophilic pores in target cell membranes. The inactive, cell associated (non-secreted) precursor is converted to the active toxin by protease digestion at the same time that P. aeruginosa lyses. Leukocidin (cytotoxin) is active against most eukaryotic cells, especially leukocytes. It exhibits a short region similar to corresponding regions in α-toxin from Staphylococcus aureus and aerolysin from Aeromonas species (residues 222-251). The soluble secreted protein inserts into the target cell membrane and probably forms a pentameric pore-forming structure.

The generalized transport reaction is:

Ions (in) ions (out)